TFIIF (TFIIF [nucleoplasm])
Signalling relations curated in SPIKE. Organism: Homo sapiens.
Generated from Reactome TFIIF__nucleoplasm_1

- Complex with members: GTF2F2, GTF2F1
- Member of: RNA Polymerase II holoenzyme complex (hypophosphor (complex)